MKNK1-AS1 (Homo sapiens): relations recorded in Comparative Toxicogenomics Database

MKNK1-AS1 is affected by Aflatoxin B2 alpha [PMID 30157460]; S-(1,2-dichlorovinyl)-L-cysteine [PMID 35811015]; bisphenol A [PMID 31601247]; bisphenol F [PMID 31601247]; fulvestrant [PMID 31601247]; lipopolysaccharide [PMID 35811015]; p-chloromercuribenzoic acid [PMID 27188386].